A compound

## Reactions
- UDP-glucose + Enterochelin <=> UDP + this compound (R12469, EC 2.4.1.369)
- UDP-glucose + this compound <=> UDP + Diglucosyl-enterobactin (R12470, EC 2.4.1.369)
- this compound + H2O <=> Monoglucosyl-(2,3-dihydroxybenzoylserine)3 (R12476, EC 3.1.1.107)

Name of this compound: Monoglucosyl-enterobactin
KEGG compound C22180
